MNXR177597: RXN-9839.c

Reaction: GDP-guluronate (MNXM11655) + GDP-alpha-D-mannuronate (MNXM732694) = ALGINATE (MNXM491175)
Not balanced or not checked.
Compounds:
- GDP-guluronate (MNXM11655; metacycM:CPD-10585), C16H21N5O17P2, charge -2, SMILES NC1=NC2=C(N=CN2[C@@H]2O[C@H](COP(=O)([O-])OP(=O)([O-])OC(=O)[C@@H](O)[C@H](O)[C@@H](O)[C@@H](O)C=O)[C@@H](O)[C@H]2O)C(=O)N1
- GDP-alpha-D-mannuronate (MNXM732694; chebi:84886), C16H20N5O17P2, charge -3, SMILES NC1=NC2=C(N=CN2[C@@H]2O[C@H](COP(=O)([O-])OP(=O)([O-])O[C@H]3O[C@H](C(=O)[O-])[C@@H](O)[C@H](O)[C@@H]3O)[C@@H](O)[C@H]2O)C(=O)N1
- ALGINATE (MNXM491175; seedM:cpd22251), C30H35O31*2, charge -5, SMILES [*]O[C@@H]1O[C@@H](C(=O)[O-])[C@@H](O[C@@H]2O[C@H](C(=O)[O-])[C@@H](O[C@@H]3O[C@@H](C(=O)[O-])[C@@H](O[C@@H]4O[C@H](C(=O)[O-])[C@@H](O[C@@H]5O[C@@H](C(=O)[O-])[C@@H](O[*])[C@H](O)[C@@H]5O)[C@H](O)[C@@H]4O)[C@H](O)[C@@H]3O)[C@H](O)[C@@H]2O)[C@H](O)[C@@H]1O

The same reaction in each source database:
- ModelSEED rxn25878 (RXN-9839.c): GDP-D-mannuronate + GDP-guluronate = ALGINATE
